RHCE
Organism: Homo sapiens
Identifier: P18577
Protein name: Blood group Rh(CE) polypeptide

Regulation collected from pathway and interaction resources:
1. AR (Androgen receptor) regulates transcription of RHCE [HTRIdb; PMID 20610535]
2. FOXP3 (Forkhead box protein P3) regulates transcription of RHCE [HTRIdb; PMID 20554955]

Intercellular roles and location: transmembrane, transporter